Equation: a 2-(omega-methylsulfanyl)alkylmalate = a 2-(omega-methylsulfanyl)alkylmaleate + H2O
Participants:
- a 2-(omega-methylsulfanyl)alkylmalate: POLYMER:12824; formula C6H8O5S(CH2)n, charge (-2)(0)n; polymer of CHEBI:133494
- a 2-(omega-methylsulfanyl)alkylmaleate: POLYMER:12826; formula C6H6O4S(CH2)n, charge (-2)(0)n; polymer of CHEBI:133498
- H2O [water]: CHEBI:15377; formula H2O, charge 0; SMILES O
Status: approved, chemically balanced.
General form of 2 reaction(s):
- 2-(2-methylsulfanyl)ethylmalate = 2-(2-methylsulfanyl)ethylmaleate + H2O (RHEA:50648)
- 2-(3-methylsulfanyl)propylmalate = 2-(2-methylsulfanyl)propylmaleate + H2O (RHEA:50652)

Enzymes curated in Swiss-Prot (3 proteins, 1 organisms):
- Arabidopsis thaliana (Mouse-ear cress): IIL1 (Q94AR8; experimental; PMID:19597944); SSU3 (Q9LYT7; experimental; PMID:19597944); SSU2 (Q9ZW84; experimental; PMID:19597944)

Literature: PMID:19597944

Enzyme classification: EC 4.2.1.170, 2-(omega-methylthio)alkylmalate dehydratase
Gene Ontology function: GO:0120528 2-(omega-methylthio)alkylmalate dehydratase activity
Cross-references: MetaCyc RXN-18194
Comment: RHEA:50632 part of RHEA:50628
Rhea entry RHEA:50632.
